7,8-Dihydro-7,8-dihydroxybenzo(a)pyrene 9,10-oxide (part 2 of 3)
Homo sapiens, Comparative Toxicogenomics Database, MeSH D015123

- ABCC6, ABCG2, ABHD14A, ACVRL1, ADAMTS19, ADAMTS5, ADGRG1, ADIRF, ADRB2, AHRR, AKAP8L, ANKRA2, ANKRD29, ANKRD46, ANTXR1, AOC2, APOBEC3C, ASAH1, ASXL1, BAG1, BDH2, BMP2, BST1, BTG2, C1QTNF5, CADM1, CARD16, CAVIN2, CCDC126, CCDC68, CCN3, CCND2, CD302, CD55, CHMP1B, CHST2, CLEC3B, CLGN, CLP1, CLU, CMBL, CNN1, COTL1, COX7A1, COXFA4L3, CPA4, CPE, CPM, CRIP2, CRISPLD2, CSGALNACT2, CTSD, CTSK, CTSO, CXADR, CYB5A, CYB5R1, CYFIP2, CYP2S1, DEPDC7, DLX2, DNAI3, DNASE1L1, DYRK3, EDN1, EPAS1, EPB41L4A, EPS8L2, ETS2, F11R, FADS2, FDXR, FGD4, FGF7P3, FGF9, FKSG49, FLRT3, FOS, FSTL1, FUCA1, GADD45A, GBP1, GCHFR, GDNF, GFRA1, GK, GNG11, GPN2, GPR137B, GPR61, GPX3, GRN, GSG1, H1-2, H2AC17, H2AC19, H2AC6, H2AC8, H2BC10, H2BC11, H2BC12, H2BC12L, H2BC5, H2BC6, H2BC7, H2BC9, H3C10, H3C4, HBE1, HES1, HIPK3, HNRNPD, HSD17B6, HSPA1B, HYMAI, ICAM4, IFI6, IFIT2, IGDCC4, IGF2, IGFBP2, IL12A, IL17D, INMT, IRF2BPL, ISG15, ITFG1, ITGA8, KBTBD8, KDSR, KRT17, KRT34, LCAT, LDB3, LENG8, LGMN, LHFPL6, LIF, LIMS2, LMCD1, LPCAT2, LRPAP1, LRRC2, LRRTM2, MALAT1, MAMDC2, MARCHF2, MCL1, MCOLN1, MDM2 (PMID 20382639)
- MEG3, MEST, METAP2, MIB2, MMP1, MMP3, MYLIP, MYOZ2, N4BP2L2, MT-ND6, NDFIP2, NFE2L3, NIPAL2, NLRP1, NPTX1, NR4A2, NRG1, NRG4, NTN4, OSR2, OSTM1, P4HTM, PARP10, PCDH9, PCF11, PCYOX1, PDCD6, PDZK1, PHLDB3, PIDD1, PLAAT1, PLAC9, PLPP2, PLPPR4, PLSCR4, PM20D2, POLG2, PPM1D, PRDM1, PROCR, PROS1, PSG1, PSG6, PSG7, PTN, RASEF, RBM24, RCBTB1, REM2, RFK, RGS5, RIPOR3, RNF103, RNF114, RRAD, RRAGB, RRM2B, RTL5, S100A4, SATB1, SCARNA2, SCN3A, SCN4B, SCPEP1, SEC22B, SEMA6D, SEPTIN7, SERINC2, SERPINB10, SERPINB2, SESN1, SGK1, SH3GL1P2, SIDT2, SKIL, SLC25A25, SLC30A1, SLC31A2, SLC4A11, SLC67A1, SLC6A6, SLC9A3, SMARCE1, SND1, SNORA28, SPATA18, STIP1, STK32B, STOM, SUGCT, SYNGR3, TAC3, TAP1, TECR, THAP2, TIPARP, TM4SF20, TMEM119, TMEM165, TMEM35A, TMEM38B, TNFRSF10A, TNFRSF10C, TNFSF13B, TP53I3, TP53INP1, TPM4, TRAK2, TRIAP1, TRIM22, TRPA1, TSC22D3, TSKU, TSPYL2, TUSC3, UBE2D3, UBLCP1, ULBP1, VSIR, VWCE, WFDC1, WNT16, XPO5, ZNF468, ZNF596, ZP3 (PMID 20382639)
- BLTP2, BRD3, CCDC47, GOLGA8A, GTF2H4, HNRNPA2B1, HNRNPL, LYAR, MIR17HG, MUC1, MYADM, NAA15, NUTF2, PDIA3, PHF5A, RAD23B, RCC1, SKI, THBS1, TIMP3, ZCRB1 (PMID 20018196)
- ALOX15B, BAX, CDKN1A, CRADD, CYP1B1, FAS, MGST1, NQO1, PCNA, PMAIP1, PRKCE, SLC7A5, STK17A, TFAP2A, TNFRSF19 (PMID 17944540)
- APAF1, ATM, BCL2, DDB2, DDIT3, ERCC4, GPX1, HMOX1, XPC (PMID 28593498)
- HMGB1, IL1B, IL6, TLR4 (PMID 37436145)
- HRAS, KRAS, NRAS (PMID 18567617)
- CCND1 (PMID 19801633)
- FOXO3 (PMID 35038060)
- SIRT3 (PMID 35940284)
- SMAD2 (PMID 28529061)

7,8-Dihydro-7,8-dihydroxybenzo(a)pyrene 9,10-oxide affects the expression of mRNA:
- ABCA8, ABHD17C, ACOT13, ACP3, ADNP, AGPAT5, AK4, ANO4, APCDD1, ARF6, ARHGAP12, ARHGAP18, ARHGAP20, ARHGAP22, ARHGAP42, ARNT2, ARPC5L, ATP1B3, BCAR3, BDKRB1, BMPR1A, BMPR1B, C12orf57, CA12, CASP8AP2, CCDC12, CCDC81, CCL2, CCNI, CDC42EP3, CDK9, CENPB, CENPC, CLDN1, CNIH3, CNKSR3, CNTN3, CREG1, CSGALNACT1, CXCL12, CXCL3, DIAPH2, DKK2, DOCK9, DPYSL4, EDNRB, EFNA5, EGR3, EGR4, EIF2AK3, ENO2, ENOX2, ENPP2, ERO1A, EXPH5, EXT1, FGL2, FHOD3, FIGN, FLI1, FOSB, FOXP2, FRY, FUBP3, FZD2, FZD7, GLCE, GOLGA1, GORAB, GPC6, GPR39, GSK3B, HBEGF, HBG2, HEPH, HLA-DMA, HSD11B1, HSD17B1, HSD17B2, IER2, IER3, IKZF2, IL6, INSC, INSIG1, IRS1, ITGA6, KAT6B, KCNF1, KCNJ2, KCNN2, KCTD3, KRT19, LAMA4, LPAR1, LRRN3, LXN, MACROD1, MAML2, MAML3, MATN2, MBD5, MEIS1, METTL18, MID1, MRTFB, MSL2, MTMR12, MYNN, MYOCD, NABP1, NCKAP5, NEDD9, NPR3, NUP153, OSR1, OXTR, P4HA3, PAPPA, PDE5A, PDK4, PDP1, PDP2, PELI2, PHF23, PITPNM3, PLAAT4, PLAUR, PLTP, POLR3B, PPWD1, PRICKLE1, PRR3, PSD3, PTGER4, PTGES, PTGFR, PTGIS, PTGS2, PXYLP1, RAB30, RABGAP1L, RAI1, RARRES1, RBM27, RCAN2, RGS18, RNASE4, RPS6KC1, RSBN1L (PMID 20382639)
- RTN4, RUNX2, SALL1, SAMD12, SATB2, SBF2, SCARNA15, SCG5, SELENOP, SERPINB7, SERPING1, SETD2, SGIP1, SHLD2, SIAH1, SIK1, SIN3A, SIPA1, SLC14A1, SLC20A1, SLC38A2, SMIM43, SNHG1, SNHG12, SNHG3, SNORA78, SOCS6, SOX5, SPHK1, SPRED2, SRFBP1, SSBP2, SSH2, STAT3, TAF4, TBC1D8, TBCCD1, TCF7L2, TENT5C, TIAM1, TNFRSF19, TNFRSF1A, TRIB2, TSLP, TWIST2, TYMS, USP44, VPS13B, WDR70, WDR82, WEE1, WSB1, XYLT1, YPEL2, ZCCHC7, ZCCHC8, ZFPM2, ZNF146, ZNF407, ZNF521, ZNF608 (PMID 20382639)
- AQR, BAGE, CTBP2, ELL2, EPB41L5, GPAM, KLB, MGA, MSH6, MSI2, MTTP, NFYA, OGA, PCCA, USP37, ZFX (PMID 26238291)
- FOS, FUS, MALAT1, PDCD4, SLC25A16, YY1 (PMID 20018196)
- BRCA1, EIF4A3, TRAF4 (PMID 34454013)

7,8-Dihydro-7,8-dihydroxybenzo(a)pyrene 9,10-oxide results in increased expression of protein:
- EIF6, MYL6, PCNA, PHB1, SARNP, SOD1, TPD52, VIM (PMID 20416286)
- DDB2, GTF2H1, XPC (PMID 18085531)
- DNM1L, MFN2, SIRT3 (PMID 35940284)
- HRAS, KRAS, NRAS (PMID 18567617)
- CDKN1A, TP53 (PMID 11782367)
- HSPA5, NLRP3 (PMID 35297523)
- CCND1 (PMID 19801633)
- CXCL8 (PMID 20382639)
- FOXO3 (PMID 35038060)
- MUC1 (PMID 22457794)
- SMAD2 (PMID 28529061)
- TLR4 (PMID 37436145)
- TRAF2 (PMID 39287666)

7,8-Dihydro-7,8-dihydroxybenzo(a)pyrene 9,10-oxide results in decreased expression of protein:
- AKT1, CDC42, PAK1, PIK3CA (PMID 30011042)
- EIF5A, SRI, SUMO2 (PMID 20416286)
- MMP2, PTK2, SRC (PMID 28529061)
- GPX4, NFE2L2 (PMID 36450496)
- MYH1, MYOG (PMID 24431215)
- BRCA1 (PMID 11782367)
- CASP8 (PMID 39287666)
- CDK2 (PMID 35038060)
- EIF4A3 (PMID 34454013)
- SIRT1 (PMID 37436145)

7,8-Dihydro-7,8-dihydroxybenzo(a)pyrene 9,10-oxide results in increased phosphorylation of protein:
- JUN, MAPK8, MAPK9, TP53 (PMID 20382639)
- EIF2AK3 (PMID 35297523)
- RELA (PMID 24431215)

7,8-Dihydro-7,8-dihydroxybenzo(a)pyrene 9,10-oxide results in increased cleavage of protein:
- CASP7, CASP8, CASP9 (PMID 21983885)
- CASP1 (PMID 35297523)

7,8-Dihydro-7,8-dihydroxybenzo(a)pyrene 9,10-oxide affects the expression of protein:
- HMOX1, SLC7A11 (PMID 36450496)

7,8-Dihydro-7,8-dihydroxybenzo(a)pyrene 9,10-oxide results in increased mutagenesis of gene:
- HPRT1 (PMID 22745795)
- TK1 (PMID 28077981)

7,8-Dihydro-7,8-dihydroxybenzo(a)pyrene 9,10-oxide results in increased secretion of protein:
- IL1B, IL6 (PMID 37436145)

7,8-Dihydro-7,8-dihydroxybenzo(a)pyrene 9,10-oxide results in increased expression of:
- MIR106A (PMID 20889678)
- MIR194-2 (PMID 30011042)

7,8-Dihydro-7,8-dihydroxybenzo(a)pyrene 9,10-oxide results in decreased phosphorylation of protein:
- AKT1 (PMID 24431215)

7,8-Dihydro-7,8-dihydroxybenzo(a)pyrene 9,10-oxide affects the phosphorylation of protein:
- H2AX (PMID 18848825)

7,8-Dihydro-7,8-dihydroxybenzo(a)pyrene 9,10-oxide results in increased acetylation of protein:
- HMGB1 (PMID 37436145)

7,8-Dihydro-7,8-dihydroxybenzo(a)pyrene 9,10-oxide analog affects the expression of mRNA:
- POLK (PMID 22227292)

7,8-Dihydro-7,8-dihydroxybenzo(a)pyrene 9,10-oxide results in increased expression of mRNA alternative form:
- PUM1 (PMID 37326964)

7,8-Dihydro-7,8-dihydroxybenzo(a)pyrene 9,10-oxide results in increased methylation of promoter:
- RARB (PMID 20426865)

7,8-Dihydro-7,8-dihydroxybenzo(a)pyrene 9,10-oxide binds to gene:
- TP53 (PMID 12727806)

Interactions in context:
- 7,8-Dihydro-7,8-dihydroxybenzo(a)pyrene 9,10-oxide results in decreased expression of and results in decreased phosphorylation of AKT1 protein (PMID 28529061)
- 7,8-Dihydro-7,8-dihydroxybenzo(a)pyrene 9,10-oxide results in increased activity of and results in increased phosphorylation of AKT1 protein (PMID 19801633)
- 7,8-Dihydro-7,8-dihydroxybenzo(a)pyrene 9,10-oxide results in increased phosphorylation of and results in increased activity of AKT1 protein (PMID 22457794)
- EGFR mutant form inhibits the reaction [7,8-Dihydro-7,8-dihydroxybenzo(a)pyrene 9,10-oxide results in increased phosphorylation of and results in increased activity of AKT1 protein] (PMID 22457794)
- MUC1 mutant form inhibits the reaction [7,8-Dihydro-7,8-dihydroxybenzo(a)pyrene 9,10-oxide results in increased phosphorylation of and results in increased activity of AKT1 protein] (PMID 22457794)
- pyrrolidine dithiocarbamic acid inhibits the reaction [7,8-Dihydro-7,8-dihydroxybenzo(a)pyrene 9,10-oxide results in decreased phosphorylation of AKT1 protein] (PMID 24431215)
- Wortmannin inhibits the reaction [7,8-Dihydro-7,8-dihydroxybenzo(a)pyrene 9,10-oxide results in increased activity of and results in increased phosphorylation of AKT1 protein] (PMID 19801633)
- CYP2B6 gene SNP affects the reaction [7,8-Dihydro-7,8-dihydroxybenzo(a)pyrene 9,10-oxide binds to ALB protein] (PMID 22521834)
- BAX protein affects the reaction [7,8-Dihydro-7,8-dihydroxybenzo(a)pyrene 9,10-oxide results in increased cleavage of CASP3 protein] (PMID 21983885)
- BAX protein affects the reaction [7,8-Dihydro-7,8-dihydroxybenzo(a)pyrene 9,10-oxide results in increased cleavage of CASP7 protein] (PMID 21983885)
- BAX protein affects the susceptibility to 7,8-Dihydro-7,8-dihydroxybenzo(a)pyrene 9,10-oxide (PMID 21983885)
- TP53 protein promotes the reaction [7,8-Dihydro-7,8-dihydroxybenzo(a)pyrene 9,10-oxide results in decreased expression of BRCA1 mRNA] (PMID 11782367)
- TP53 protein promotes the reaction [7,8-Dihydro-7,8-dihydroxybenzo(a)pyrene 9,10-oxide results in decreased expression of BRCA1 protein] (PMID 11782367)
- 4-phenylbutyric acid inhibits the reaction [7,8-Dihydro-7,8-dihydroxybenzo(a)pyrene 9,10-oxide results in increased cleavage of CASP1 protein] (PMID 35297523)
- TP53 protein affects the reaction [7,8-Dihydro-7,8-dihydroxybenzo(a)pyrene 9,10-oxide results in increased cleavage of CASP7 protein] (PMID 21983885)
- TP53 protein affects the reaction [7,8-Dihydro-7,8-dihydroxybenzo(a)pyrene 9,10-oxide results in increased cleavage of CASP9 protein] (PMID 21983885)
- 2-(2-amino-3-methoxyphenyl)-4H-1-benzopyran-4-one inhibits the reaction [7,8-Dihydro-7,8-dihydroxybenzo(a)pyrene 9,10-oxide results in increased expression of CCND1 mRNA] (PMID 19801633)
- pyrazolanthrone inhibits the reaction [7,8-Dihydro-7,8-dihydroxybenzo(a)pyrene 9,10-oxide results in increased expression of CCND1 mRNA] (PMID 19801633)
- Wortmannin inhibits the reaction [7,8-Dihydro-7,8-dihydroxybenzo(a)pyrene 9,10-oxide results in increased expression of CCND1 protein] (PMID 19801633)
- [Asbestos, Serpentine co-treated with 7,8-Dihydro-7,8-dihydroxybenzo(a)pyrene 9,10-oxide] results in increased expression of CXCL1 mRNA (PMID 18197826)
- [Asbestos, Serpentine co-treated with 7,8-Dihydro-7,8-dihydroxybenzo(a)pyrene 9,10-oxide] results in increased expression of CXCL8 mRNA (PMID 18197826)
- ramelteon inhibits the reaction [7,8-Dihydro-7,8-dihydroxybenzo(a)pyrene 9,10-oxide results in decreased expression of CYP11A1 mRNA] (PMID 35940284)
- [Benzo(a)pyrene results in increased expression of CYP1A1 mRNA] which results in increased secretion of 7,8-Dihydro-7,8-dihydroxybenzo(a)pyrene 9,10-oxide (PMID 32227843)
- CYP1A1 gene SNP affects the susceptibility to 7,8-Dihydro-7,8-dihydroxybenzo(a)pyrene 9,10-oxide (PMID 20700368, 22521834)
- CYP1A1 protein affects the chemical synthesis of 7,8-Dihydro-7,8-dihydroxybenzo(a)pyrene 9,10-oxide (PMID 15720144)
- CYP1A1 protein affects the metabolism of 7,8-Dihydro-7,8-dihydroxybenzo(a)pyrene 9,10-oxide (PMID 15618000)
- NADP promotes the reaction [CYP1A1 protein affects the chemical synthesis of 7,8-Dihydro-7,8-dihydroxybenzo(a)pyrene 9,10-oxide] (PMID 15720144)
- Quercetin inhibits the reaction [CYP1A1 protein affects the metabolism of 7,8-Dihydro-7,8-dihydroxybenzo(a)pyrene 9,10-oxide] (PMID 15618000)
- Quercetin inhibits the reaction [CYP1A1 protein polymorphism affects the metabolism of 7,8-Dihydro-7,8-dihydroxybenzo(a)pyrene 9,10-oxide] (PMID 15618000)
- CYP1B1 protein affects the chemical synthesis of 7,8-Dihydro-7,8-dihydroxybenzo(a)pyrene 9,10-oxide (PMID 15720144, 15958554)
- CYP1B1 protein polymorphism affects the chemical synthesis of 7,8-Dihydro-7,8-dihydroxybenzo(a)pyrene 9,10-oxide (PMID 15958554)
- CYP1B1 protein polymorphism results in decreased chemical synthesis of 7,8-Dihydro-7,8-dihydroxybenzo(a)pyrene 9,10-oxide (PMID 15958554)
- NADP promotes the reaction [CYP1B1 protein affects the chemical synthesis of 7,8-Dihydro-7,8-dihydroxybenzo(a)pyrene 9,10-oxide] (PMID 15720144)
- CYP2B6 gene SNP affects the susceptibility to 7,8-Dihydro-7,8-dihydroxybenzo(a)pyrene 9,10-oxide (PMID 22521834)
- [7,8-Dihydro-7,8-dihydroxybenzo(a)pyrene 9,10-oxide binds to and results in increased activity of NR1I2 protein] which results in increased expression of CYP3A4 mRNA (PMID 23845848)
- 7,8-Dihydro-7,8-dihydroxybenzo(a)pyrene 9,10-oxide promotes the reaction [DNMT3A protein binds to RARB promoter] (PMID 20426865)
- DNMT3A protein affects the reaction [7,8-Dihydro-7,8-dihydroxybenzo(a)pyrene 9,10-oxide results in increased expression of JUN protein] (PMID 20426865)
- DNMT3A protein affects the reaction [7,8-Dihydro-7,8-dihydroxybenzo(a)pyrene 9,10-oxide results in increased expression of MAPK1 protein modified form] (PMID 20426865)
- DNMT3A protein affects the reaction [7,8-Dihydro-7,8-dihydroxybenzo(a)pyrene 9,10-oxide results in increased expression of MAPK3 protein modified form] (PMID 20426865)
- DNMT3A protein affects the reaction [7,8-Dihydro-7,8-dihydroxybenzo(a)pyrene 9,10-oxide results in increased expression of PTGS2 protein modified form] (PMID 20426865)
- 7,8-Dihydro-7,8-dihydroxybenzo(a)pyrene 9,10-oxide results in increased phosphorylation of and results in increased activity of EGFR protein (PMID 22457794)
- EGFR mutant form inhibits the reaction [7,8-Dihydro-7,8-dihydroxybenzo(a)pyrene 9,10-oxide results in increased phosphorylation of and results in increased activity of MAPK1 protein] (PMID 22457794)
- EGFR mutant form inhibits the reaction [7,8-Dihydro-7,8-dihydroxybenzo(a)pyrene 9,10-oxide results in increased phosphorylation of and results in increased activity of MAPK3 protein] (PMID 22457794)
- MUC1 mutant form inhibits the reaction [7,8-Dihydro-7,8-dihydroxybenzo(a)pyrene 9,10-oxide results in increased phosphorylation of and results in increased activity of EGFR protein] (PMID 22457794)
- ERCC1 gene SNP affects the susceptibility to 7,8-Dihydro-7,8-dihydroxybenzo(a)pyrene 9,10-oxide (PMID 30453383)
- 4-phenylbutyric acid inhibits the reaction [7,8-Dihydro-7,8-dihydroxybenzo(a)pyrene 9,10-oxide results in increased cleavage of GSDMD protein] (PMID 35297523)
- 7,8-Dihydro-7,8-dihydroxybenzo(a)pyrene 9,10-oxide results in increased expression of and results in increased cleavage of GSDMD protein (PMID 35297523)
- GSTA1 protein affects the metabolism of and results in decreased activity of [7,8-Dihydro-7,8-dihydroxybenzo(a)pyrene 9,10-oxide co-treated with Glutathione] (PMID 11849043)
- GSTM1 protein affects the metabolism of [7,8-Dihydro-7,8-dihydroxybenzo(a)pyrene 9,10-oxide co-treated with Glutathione] (PMID 9403173)
- GSTM1 protein affects the metabolism of and results in decreased activity of [7,8-Dihydro-7,8-dihydroxybenzo(a)pyrene 9,10-oxide co-treated with Glutathione] (PMID 11849043)
- GSTP1 protein affects the metabolism of [7,8-Dihydro-7,8-dihydroxybenzo(a)pyrene 9,10-oxide co-treated with Glutathione] (PMID 9403173)
- GSTP1 protein affects the metabolism of and results in decreased activity of [7,8-Dihydro-7,8-dihydroxybenzo(a)pyrene 9,10-oxide co-treated with Glutathione] (PMID 11849043)
- [Hydrogen Peroxide co-treated with 7,8-Dihydro-7,8-dihydroxybenzo(a)pyrene 9,10-oxide] results in increased phosphorylation of H2AX protein (PMID 18848825)
- 6-chloro-2,3,4,9-tetrahydro-1H-carbazole-1-carboxamide promotes the reaction [7,8-Dihydro-7,8-dihydroxybenzo(a)pyrene 9,10-oxide results in increased acetylation of HMGB1 protein] (PMID 37436145)
- 6-chloro-2,3,4,9-tetrahydro-1H-carbazole-1-carboxamide promotes the reaction [7,8-Dihydro-7,8-dihydroxybenzo(a)pyrene 9,10-oxide results in increased expression of and results in increased secretion of HMGB1 protein] (PMID 37436145)
- 6-chloro-2,3,4,9-tetrahydro-1H-carbazole-1-carboxamide promotes the reaction [7,8-Dihydro-7,8-dihydroxybenzo(a)pyrene 9,10-oxide results in increased expression of HMGB1 mRNA] (PMID 37436145)
- 7,8-Dihydro-7,8-dihydroxybenzo(a)pyrene 9,10-oxide results in increased expression of and results in increased secretion of HMGB1 protein (PMID 37436145)
- SRT1720 inhibits the reaction [7,8-Dihydro-7,8-dihydroxybenzo(a)pyrene 9,10-oxide results in increased acetylation of HMGB1 protein] (PMID 37436145)
- SRT1720 inhibits the reaction [7,8-Dihydro-7,8-dihydroxybenzo(a)pyrene 9,10-oxide results in increased expression of HMGB1 mRNA] (PMID 37436145)
- Deferoxamine affects the reaction [7,8-Dihydro-7,8-dihydroxybenzo(a)pyrene 9,10-oxide affects the expression of HMOX1 protein] (PMID 36450496)
- ferrostatin-1 affects the reaction [7,8-Dihydro-7,8-dihydroxybenzo(a)pyrene 9,10-oxide affects the expression of HMOX1 protein] (PMID 36450496)
- POLH mutant form inhibits the reaction [7,8-Dihydro-7,8-dihydroxybenzo(a)pyrene 9,10-oxide results in increased mutagenesis of HPRT1 gene] (PMID 22745795)
- ramelteon inhibits the reaction [7,8-Dihydro-7,8-dihydroxybenzo(a)pyrene 9,10-oxide results in decreased expression of HSD17B12 mRNA] (PMID 35940284)
- ramelteon inhibits the reaction [7,8-Dihydro-7,8-dihydroxybenzo(a)pyrene 9,10-oxide results in decreased expression of HSD3B1 mRNA] (PMID 35940284)
- 4-phenylbutyric acid inhibits the reaction [7,8-Dihydro-7,8-dihydroxybenzo(a)pyrene 9,10-oxide results in increased cleavage of HSPA5 protein] (PMID 35297523)
- 4-phenylbutyric acid inhibits the reaction [7,8-Dihydro-7,8-dihydroxybenzo(a)pyrene 9,10-oxide results in increased expression of and results in increased secretion of IL18 protein] (PMID 35297523)
- 4-phenylbutyric acid inhibits the reaction [7,8-Dihydro-7,8-dihydroxybenzo(a)pyrene 9,10-oxide results in increased expression of and results in increased secretion of IL1B protein] (PMID 35297523)
- 6-chloro-2,3,4,9-tetrahydro-1H-carbazole-1-carboxamide promotes the reaction [7,8-Dihydro-7,8-dihydroxybenzo(a)pyrene 9,10-oxide results in increased expression of IL1B mRNA] (PMID 37436145)
- 6-chloro-2,3,4,9-tetrahydro-1H-carbazole-1-carboxamide promotes the reaction [7,8-Dihydro-7,8-dihydroxybenzo(a)pyrene 9,10-oxide results in increased secretion of IL1B protein] (PMID 37436145)
- 7,8-Dihydro-7,8-dihydroxybenzo(a)pyrene 9,10-oxide results in increased cleavage of and results in increased activity of IL1B protein (PMID 35297523)
- 7,8-Dihydro-7,8-dihydroxybenzo(a)pyrene 9,10-oxide results in increased expression of and results in increased secretion of IL1B protein (PMID 35297523)
- SRT1720 inhibits the reaction [7,8-Dihydro-7,8-dihydroxybenzo(a)pyrene 9,10-oxide results in increased expression of IL1B mRNA] (PMID 37436145)
- SRT1720 inhibits the reaction [7,8-Dihydro-7,8-dihydroxybenzo(a)pyrene 9,10-oxide results in increased secretion of IL1B protein] (PMID 37436145)
- 6-chloro-2,3,4,9-tetrahydro-1H-carbazole-1-carboxamide promotes the reaction [7,8-Dihydro-7,8-dihydroxybenzo(a)pyrene 9,10-oxide results in increased expression of IL6 mRNA] (PMID 37436145)
- SRT1720 inhibits the reaction [7,8-Dihydro-7,8-dihydroxybenzo(a)pyrene 9,10-oxide results in increased expression of IL6 mRNA] (PMID 37436145)
- SRT1720 inhibits the reaction [7,8-Dihydro-7,8-dihydroxybenzo(a)pyrene 9,10-oxide results in increased secretion of IL6 protein] (PMID 37436145)
- 7,8-Dihydro-7,8-dihydroxybenzo(a)pyrene 9,10-oxide results in increased phosphorylation of and results in increased activity of MAPK1 protein (PMID 22457794)
- MUC1 mutant form inhibits the reaction [7,8-Dihydro-7,8-dihydroxybenzo(a)pyrene 9,10-oxide results in increased phosphorylation of and results in increased activity of MAPK1 protein] (PMID 22457794)
- 7,8-Dihydro-7,8-dihydroxybenzo(a)pyrene 9,10-oxide results in increased phosphorylation of and results in increased activity of MAPK3 protein (PMID 22457794)
- MUC1 mutant form inhibits the reaction [7,8-Dihydro-7,8-dihydroxybenzo(a)pyrene 9,10-oxide results in increased phosphorylation of and results in increased activity of MAPK3 protein] (PMID 22457794)
- 7,8-Dihydro-7,8-dihydroxybenzo(a)pyrene 9,10-oxide results in decreased expression of and affects the localization of MTNR1A protein (PMID 35940284)
- 7,8-Dihydro-7,8-dihydroxybenzo(a)pyrene 9,10-oxide inhibits the reaction [MTNR1B protein binds to TOMM20 protein] (PMID 35940284)
- 7,8-Dihydro-7,8-dihydroxybenzo(a)pyrene 9,10-oxide results in decreased expression of and affects the localization of MTNR1B protein (PMID 35940284)
- ramelteon inhibits the reaction [7,8-Dihydro-7,8-dihydroxybenzo(a)pyrene 9,10-oxide inhibits the reaction [MTNR1B protein binds to TOMM20 protein]] (PMID 35940284)
- MUC1 affects the susceptibility to 7,8-Dihydro-7,8-dihydroxybenzo(a)pyrene 9,10-oxide (PMID 22457794)
- pyrrolidine dithiocarbamic acid inhibits the reaction [7,8-Dihydro-7,8-dihydroxybenzo(a)pyrene 9,10-oxide results in decreased expression of MYH1 protein] (PMID 24431215)
- Deferoxamine inhibits the reaction [7,8-Dihydro-7,8-dihydroxybenzo(a)pyrene 9,10-oxide results in decreased expression of NFE2L2 protein] (PMID 36450496)
- ferrostatin-1 inhibits the reaction [7,8-Dihydro-7,8-dihydroxybenzo(a)pyrene 9,10-oxide results in decreased expression of NFE2L2 protein] (PMID 36450496)
- 4-phenylbutyric acid inhibits the reaction [7,8-Dihydro-7,8-dihydroxybenzo(a)pyrene 9,10-oxide results in increased expression of NLRP3 protein] (PMID 35297523)
- 7,8-Dihydro-7,8-dihydroxybenzo(a)pyrene 9,10-oxide results in decreased expression of and results in decreased activity of NOS3 protein (PMID 28529061)
- 7,8-Dihydro-7,8-dihydroxybenzo(a)pyrene 9,10-oxide binds to and results in increased activity of NR1I2 protein (PMID 23845848)
- POLH results in increased susceptibility to 7,8-Dihydro-7,8-dihydroxybenzo(a)pyrene 9,10-oxide (PMID 22745795)
- POLK protein inhibits the reaction [7,8-Dihydro-7,8-dihydroxybenzo(a)pyrene 9,10-oxide results in increased mutagenesis of TK1 gene] (PMID 28077981)
- 6-chloro-2,3,4,9-tetrahydro-1H-carbazole-1-carboxamide promotes the reaction [7,8-Dihydro-7,8-dihydroxybenzo(a)pyrene 9,10-oxide results in increased phosphorylation of RELA protein] (PMID 37436145)
- alpha-naphthoflavone inhibits the reaction [7,8-Dihydro-7,8-dihydroxybenzo(a)pyrene 9,10-oxide results in increased phosphorylation of RELA protein] (PMID 24431215)
